SF3A (SF3A [nucleoplasm])
Signalling relations curated in SPIKE. Organism: Homo sapiens.
Generated from Reactome SF3A__nucleoplasm_1

Complex with members: SF3A2, SF3A1, SF3A3
Member of: U2 snRNP (complex)